# High-affinity zinc uptake system protein znuA (znuA, b1857, UniProt P39172)

Organism: Escherichia coli K-12 MG1655
Location: Periplasm
General function: Involved in metal ion binding
Specific function: Involved in the high-affinity zinc uptake transport system

## Pathways
Collection of Reactions without pathways (PW001891)

## Metabolites
Adenosine triphosphate; ADP; Hydrogen ion; Phosphate; Water; Zinc

## Gene Ontology
Function: binding; cation binding; ion binding; metal ion binding
Process: cation transport; cell adhesion; cellular process; establishment of localization; ion transport; metal ion transport; transport

## References
PMID 9278503, PMID 16738553, PMID 9097040, PMID 9298646, PMID 9680209, PMID 9600841